Bmp2k (MGI:MGI:2155456)
GO-CAM causal activity model. Organism: Mus musculus.

Annotated activities:
- Bmp2k acts causally upstream of or within regulation of bone mineralization [direct assay: PMID 11500515]
- Bmp2k has phosphatase regulator activity [direct assay: PMID 11500515]
- Bmp2k has protein kinase activity [direct assay: PMID 11500515]
Other statements:
- Bmp2k (located in nucleus) [direct assay: PMID 11500515]